fumarate hydratase fumarase (fumC1, PA4470)

Organism: Pseudomonas aeruginosa PAO1
Location: Cytoplasmic
General function: cellular response to iron ion starvation, tricarboxylic acid cycle
Specific function: lyase activity, fumarate hydratase activity, catalytic activity